Pathway figure: Promotion of Peripheral Nerve Regeneration by Stimulation of the Extracellular Signal‐Regulated Kinase (ERK) Pathway.
Paper: Promotion of Peripheral Nerve Regeneration by Stimulation of the Extracellular Signal‐Regulated Kinase (ERK) Pathway. Barbara Hausott, et al. Anat Rec (Hoboken). 2019 Aug;302(8):1261-1267. PMC6767477, F1

Caption: The RAS/RAF/MEK/ERK pathway: Upon growth factor (GF) activation RTKs auto‐phosphorylate and recruit the SH2 domain‐containing GRB2, which interacts with the guanine nucleotide exchange factor SOS that induces release of GDP from RAS, which subsequently binds GTP. RAS recruits RAF to the membrane. Active RAF then acts on MEK dual specificity kinase that phosphorylates ERK on both threonine and tyrosine residues. The dimerized form of ERK exerts a variety of post‐transcriptional but also nuclear effects by phosphorylation of transcription factors. The RAS/ERK pathway is tightly regulated. Several phosphatases including PP2A and DUSPs inactivate ERK in the cytoplasm or nucleus. Furthermore, endogenous modulators such as SPRY, SPRED, or SEF inhibit ERK signaling upstream and downstream of RAS. Activating drugs such as FK506, ALCAR, or Geldanamycin enhance ERK signaling. Increased pERK levels promote peripheral axon regeneration and neuronal survival but inhibit excitotoxicity. Downregulation of ERK inhibitors such as SPRY2 or treatment with ERK activators like FK506 has been demonstrated to promote peripheral nerve regeneration as well.
